# beta-galactoside alpha-(2,6)-sialyltransferase
EC 2.4.3.1
Class: Transferases > Glycosyltransferases > Sialyltransferases
Systematic name: CMP-N-acetyl-beta-neuraminate:beta-D-galactoside alpha-(2->6)-N-acetylneuraminyltransferase (configuration-inverting)
Also called: ST6Gal-I; CMP-N-acetylneuraminate:beta-D-galactosyl-1,4-N-acetyl-beta-D-glucosamine alpha-2,6-N-acetylneuraminyltransferase; lactosylceramide alpha-2,6-N-sialyltransferase; CMP-N-acetylneuraminate:beta-D-galactosyl-(1->4)-N-acetyl-beta-D-glucosamine alpha-(2->6)-N-acetylneuraminyltransferase; beta-galactoside alpha-2,6-sialyltransferase

[Reaction]
CMP-N-acetyl-beta-neuraminate + beta-D-galactosyl-R = CMP + N-acetyl-alpha-neuraminyl-(2->6)-beta-D-galactosyl-R

[Reactions in KEGG]
CMP-N-acetylneuraminate + Lactosylceramide <=> CMP + alpha-N-Acetylneuraminyl-2,6-beta-galactosyl-1,4-beta-D-glucosylceramide (R03489)
CMP-N-acetylneuraminate + N-Acetyllactosamine <=> CMP + alpha-N-Acetylneuraminyl-2,6-beta-D-galactosyl-1,4-N-acetyl-beta-D-glucosamine (R04532)
CMP-N-acetylneuraminate + beta-D-Galactosyl-1,4-N-acetyl-D-glucosaminyl-glycoprotein <=> CMP + alpha-N-Acetylneuraminyl-2,6-beta-D-galactosyl-1,4-N-acetyl-D-glucosaminyl-glycoprotein (R05580)
CMP-N-acetylneuraminate + G00393 <=> CMP + G00251 (R05905)
CMP-N-acetylneuraminate + G00837 <=> CMP + G00251 (R05906)
2 CMP-N-acetylneuraminate + G00017 <=> 2 CMP + DS 3 (R05990)
Lactosylceramide + CMP-N-acetylneuraminate <=> GM3 + CMP (R06121)
N-Acetyllactosamine + CMP-N-acetylneuraminate <=> 6'-Sialyllactosamine + CMP (R06188)
CMP-N-acetylneuraminate + G13054 <=> CMP + G10982 (R09298)

[Substrates]
CMP-N-acetyl-beta-neuraminate; beta-D-galactosyl-R

[Products]
CMP; N-acetyl-alpha-neuraminyl-(2->6)-beta-D-galactosyl-R

[Pathways]
N-Glycan biosynthesis (map00510)
Other types of O-glycan biosynthesis (map00514)
Metabolic pathways (map01100)

[Comment]
The enzyme acts on the terminal non-reducing beta-D-galactosyl residue of the oligosaccharide moiety of glycoproteins and glycolipids.

[Orthologs]
beta-galactoside alpha-2,6-sialyltransferase (sialyltransferase 0160) (bst, K12248)
beta-galactoside alpha-2,6-sialyltransferase (sialyltransferase 1) (ST6GAL1, K00778): human ST6GAL1
beta-galactoside alpha-2,6-sialyltransferase (sialyltransferase 2) (ST6GAL2, K00779): human ST6GAL2

[History]
EC 2.4.3.1 created 1972 as EC 2.4.99.1, modified 1976, modified 1986, modified 2017 (EC 2.4.99.11 created 1992, incorporated 2016), modified 2017, transferred 2021 to EC 2.4.3.1

[References]
Spiro MJ and Spiro RG. Glycoprotein biosynthesis: studies on thyroglobulin. Thyroid sialyltransferase. J Biol Chem 243:6520-8 (1968) PMID:5726897
Hickman J et al. Physical and chemical studies on ceruloplasmin. 8. Preparation of N-acetylneuraminic acid-1-14C-labeled ceruloplasmin. J Biol Chem 245:759-66 (1970) PMID:4313609
Bartholomew BA et al. The sialic acids. XV. Transfer of sialic acid to glycoproteins by a sialyltransferase from colostrum. J Biol Chem 248:5751-62 (1973) PMID:4723915
Paulson JC et al. Purification of a sialyltransferase from bovine colostrum by affinity chromatography on CDP-agarose. J Biol Chem 252:2356-62 (1977) PMID:849932
Schachter H et al. Glycosyltransferases involved in elongation of N-glycosidically linked oligosaccharides of the complex or N-acetyllactosamine type. Methods Enzymol 98:98-134 (1983) PMID:6366476
Albarracin I et al. Purification and characterization of an endogenous inhibitor of the sialyltransferase CMP-N-acetylneuraminate: lactosylceramide alpha 2,6-N-acetylneuraminyltransferase (EC 2.4.99.-). Biochem J 254:559-65 (1988) PMID:2460092
